Candidate Homo sapiens genes, from OCR of the figure and alias matching: IFNR, MDM2, MTOR, MROS, FUT8

Caption: The intricate regulatory mechanisms of programmed death 1 in tumor cells. (a) Tumor cell-intrinsic PD-1 intracellular signaling. The immunoglobulin-like domain of extracellular PD-1 interacts with the immunoglobulin-like extracellular domain of PD-L1, trigger downstream signaling pathways, including mTOR signaling, Ras/MAPK signaling, AKT/ERK signaling, Hippo signaling, Wnt/β-catenin signaling. These signaling pathways play a crucial role in multiple biological processes, such as proliferation, apoptosis, cell cycle progression, EMT, Metastatic spread, generation of mROS, development of radio/chemotherapy resistance, and maintenance of cancer stemness. For example, the activation of PD-1 signaling in tumor cells can lead to increased phosphorylation of downstream molecules in the mTOR pathway, such as ribosomal S6 protein (p-S6). This phosphorylation of key molecules within these signaling pathways can have a range of effects on the behavior and characteristics of tumor cells, contributing to tumor progression, aggressiveness, and resistance to therapeutic interventions. (b) Post-translational regulation. One key aspect of post-translational regulation highlighted is the role of FBW7 as an E3 ubiquitin ligase for the PD-1 protein. FBW7 promotes the K48-linked polyubiquitination of PD-1 at the Lys233 residue, marking it for degradation by the proteasome. This process is crucial for controlling the levels of PD-1 protein in tumor cells. Another important post-translational regulatory mechanism involves MDM2, which enhances the association between glycosylated PD-1 and the glycosidase NGLY1. This interaction facilitates the deglycosylation and ubiquitin-mediated degradation of PD-1 by NGLY1. Additionally, the fucosylation of specific residues on PD-1 (N49 and N74) mediated by FUT8 is essential for the functional localization of PD-1. Loss of core fucosylation has been linked to enhanced degradation of PD-1 by the ubiquitin-proteasome system. (c) Transcriptional regulation. The transcription of PDCD1 is regulated by various transcriptional factors include p53, YB-1, NF-κB, CYY61/CTGF and P300/CBP
Paper: Programmed cell death protein 1 in cancer cells. Chunlian Wei, et al. Cell Commun Signal. 2025;23(NA). PMC12001728, F3
Pathway figure: Intricate regulatory mechanisms of programmed death 1 in tumor cells
